# ubiquitin/ISG15-conjugating enzyme E2 L6
KEGG ortholog K04553
Symbol: UBE2L6, UBCH8
EC: 2.3.2.23

## Pathways
Ubiquitin mediated proteolysis (map04120)
Parkinson disease (map05012)
Pathways of neurodegeneration - multiple diseases (map05022)

## Functional classification
KEGG Orthology (KO) > Brite Hierarchies > Protein families: genetic information processing > Ubiquitin system
Enzymes > 2. Transferases > 2.3  Acyltransferases > 2.3.2  Aminoacyltransferases > 2.3.2.23  E2 ubiquitin-conjugating enzyme
Ubiquitin system > Ubiquitin-conjugating enzymes (E2) > Ubiquitin-conjugating enzymes
Ubiquitin system > Ubiquitin-conjugating enzymes (E2) > UBL-conjugating enzymes

## Genes in model organisms
Homo sapiens (human): UBE2L6
Mus musculus (house mouse): Ube2l6
Rattus norvegicus (rat): Ube2l6

## Cross-references
GO: 0061631

## References
Buchwald M et al. Ubiquitin conjugase UBCH8 targets active FMS-like tyrosine kinase 3 for proteasomal degradation. Leukemia 24:1412-21 (2010) doi:10.1038/leu.2010.114
Ardley HC et al. Genomic organization of the human ubiquitin-conjugating enzyme gene, UBE2L6 on chromosome 11q12. Cytogenet Cell Genet 89:137-40 (2000) doi:10.1159/000015593
